Curated chemical-gene interactions, Comparative Toxicogenomics Database
Organism: Homo sapiens

The compound results in increased expression of mRNA:
- ACADVL, ACSL1, APOC1, APOM, ATP6V0B, ATP6V1E1, CALCOCO2, CDKN1A, CLU, CST6, CYP1A1, DCK, DUSP11, DUSP5, ENC1, F2RL1, FLAD1, GBA1, GRB7, HDAC3, ID2, INPPL1, ISG20, MAOB, MYBL2, MYL1, NAA10, NDUFB2, NDUFV1, NOS3, PARP4, PCSK7, PSMB5, PSMD2, RHOC, SEPHS2, TESK1, TK1, WFDC2 (PMID 15849732)
- DDIT3, TNFRSF10B (PMID 26203587)
- CYP1A2 (PMID 21262253)
- GFAP (PMID 16955220)
- TRPV4 (PMID 39089414)

The compound results in decreased expression of mRNA:
- ALDH1A3, ALDH3A2, ASNS, ASS1, BCKDHB, BIRC3, CEACAM6, COL6A1, CXCL8, DYRK4, ETS2, ITGA6, LRP5, LRP8, MAP3K1, MIPEP, MMP7, PAK, PLOD2, PRPF6, PTPRK, SP2, TFAP4 (PMID 15849732)
- BIRC5, ERCC1, GSTP1, LRP1 (PMID 21165580)
- ELK1, KRAS (PMID 30506648)
- NES (PMID 16955220)
- PTX3 (PMID 30268796)

The compound results in increased expression of protein:
- CFLAR, DDIT3, TNFRSF10B (PMID 26203587)
- FOS, ITGAM, TP53 (PMID 16009009)
- CYP1A1, CYP1A2 (PMID 21262253)
- TGFB1, VEGFA (PMID 37643320)
- BAX (PMID 21699893)
- CASP3 (PMID 15849732)
- CYP3A4 (PMID 18805405)
- GFAP (PMID 16955220)
- NOS3 (PMID 39089414)

The compound results in decreased expression of protein:
- BCL2, CD33, MYC (PMID 16009009)
- KRAS (PMID 30506648)
- NES (PMID 16955220)
- TP53 (PMID 19885617)

The compound results in decreased activity of protein:
- CYP2C19 (PMID 25686904)
- CYP2C8 (PMID 29689254)
- IMPDH2 (PMID 37871880)

The compound results in increased activity of protein:
- CASP3 (PMID 21699893)
- NR1I2 (PMID 18805405)

The compound results in increased cleavage of protein:
- PARP1 (PMID 26203587)

The compound results in decreased secretion of protein:
- PTX3 (PMID 30268796)

The compound results in increased susceptibility to protein:
- TNFSF10 (PMID 26203587)

Interactions in context:
- the compound inhibits the reaction [ABCB11 protein results in increased transport of Taurodeoxycholic Acid] (PMID 35101544)
- [the compound co-treated with Acetaminophen] results in increased expression of ABCC2 mRNA (PMID 35243748)
- [the compound co-treated with Acetaminophen] results in increased expression of ABCC2 protein (PMID 35243748)
- [the compound co-treated with Acetaminophen] results in increased expression of ABCC4 mRNA (PMID 35243748)
- [the compound co-treated with Acetaminophen] results in increased expression of ABCC4 protein (PMID 35243748)
- NFE2L2 protein promotes the reaction [the compound inhibits the reaction [Silicon Dioxide results in increased expression of ACTA2 protein]] (PMID 32097614)
- the compound inhibits the reaction [Silicon Dioxide results in increased expression of ACTA2 protein] (PMID 32097614)
- the compound binds to and results in increased activity of AHR protein (PMID 21262253)
- the compound promotes the reaction [beta-Naphthoflavone results in increased expression of AHR mRNA] (PMID 21262253)
- SB 203580 inhibits the reaction [the compound results in decreased expression of BIRC5 mRNA] (PMID 21165580)
- the compound inhibits the reaction [Cisplatin results in increased expression of BIRC5 mRNA] (PMID 21165580)
- the compound inhibits the reaction [Arsenic Trioxide results in increased expression of CAPN1 protein] (PMID 40041754)
- the compound affects the reaction [Doxorubicin results in increased cleavage of CASP3 protein] (PMID 39267350)
- the compound promotes the reaction [TNFSF10 protein results in increased cleavage of CASP8 protein] (PMID 26203587)
- the compound inhibits the reaction [Particulate Matter results in increased expression of CCND1 protein] (PMID 35304817)
- [Doxorubicin co-treated with the compound] affects the expression of CDH1 protein (PMID 32886829)
- NFE2L2 protein promotes the reaction [the compound inhibits the reaction [Silicon Dioxide results in decreased expression of CDH1 protein]] (PMID 32097614)
- the compound inhibits the reaction [Silicon Dioxide results in decreased expression of CDH1 protein] (PMID 32097614)
- WAY-262611 affects the reaction [[Doxorubicin co-treated with the compound] affects the expression of CDH1 protein] (PMID 32886829)
- [Doxorubicin co-treated with the compound] affects the expression of CTNNB1 protein (PMID 32886829)
- WAY-262611 affects the reaction [[Doxorubicin co-treated with the compound] affects the expression of CTNNB1 protein] (PMID 32886829)
- Dactinomycin inhibits the reaction [the compound results in increased expression of CYP1A1 mRNA] (PMID 21262253)
- Resveratrol inhibits the reaction [the compound results in increased expression of CYP1A1 mRNA] (PMID 21262253)
- the compound promotes the reaction [Benzo(a)pyrene results in increased expression of CYP1A1 mRNA] (PMID 21262253)
- the compound promotes the reaction [Benzo(a)pyrene results in increased expression of CYP1A1 protein] (PMID 21262253)
- Dactinomycin inhibits the reaction [the compound results in increased expression of CYP1A2 mRNA] (PMID 21262253)
- Resveratrol inhibits the reaction [the compound results in increased expression of CYP1A2 mRNA] (PMID 21262253)
- the compound promotes the reaction [Benzo(a)pyrene results in increased expression of CYP1A2 mRNA] (PMID 21262253)
- the compound promotes the reaction [Benzo(a)pyrene results in increased expression of CYP1A2 protein] (PMID 21262253)
- NR1I2 protein promotes the reaction [the compound results in increased expression of CYP3A4 protein] (PMID 18805405)
- NR1I3 protein affects the reaction [the compound results in increased expression of CYP3A4 protein] (PMID 18805405)
- NR3C1 protein affects the reaction [the compound results in increased expression of CYP3A4 protein] (PMID 18805405)
- Acetylcysteine inhibits the reaction [the compound results in increased expression of DDIT3 protein] (PMID 26203587)
- DDIT3 mutant form inhibits the reaction [[TNFSF10 protein co-treated with the compound] results in increased cleavage of PARP1 protein] (PMID 26203587)
- DDIT3 mutant form inhibits the reaction [[TNFSF10 protein co-treated with the compound] results in increased expression of TNFRSF10B protein] (PMID 26203587)
- pyrazolanthrone inhibits the reaction [the compound results in increased expression of DDIT3 protein] (PMID 26203587)
- [TNFSF10 protein co-treated with the compound] results in increased expression of DDIT3 protein (PMID 26203587)
- ELK1 mRNA results in decreased susceptibility to the compound (PMID 30506648)
- SB 203580 inhibits the reaction [the compound results in decreased expression of ERCC1 mRNA] (PMID 21165580)
- NFE2L2 protein promotes the reaction [the compound inhibits the reaction [Silicon Dioxide results in increased expression of FN1 protein]] (PMID 32097614)
- the compound inhibits the reaction [Silicon Dioxide results in increased expression of FN1 protein] (PMID 32097614)
- the compound promotes the reaction [Silicon Dioxide results in increased expression of HMOX1 protein] (PMID 32097614)
- the compound analog inhibits the reaction [Lipopolysaccharides results in increased expression of IL6 mRNA] (PMID 29906494)
- the compound inhibits the reaction [Particulate Matter results in increased expression of IL6 protein] (PMID 35304817)
- the compound promotes the reaction [Silicon Dioxide results in decreased expression of KEAP1 protein] (PMID 32097614)
- KRAS mRNA results in decreased susceptibility to the compound (PMID 30506648)
- SB 203580 inhibits the reaction [the compound results in decreased expression of LRP1 mRNA] (PMID 21165580)
- the compound inhibits the reaction [Cisplatin results in increased expression of LRP1 mRNA] (PMID 21165580)
- the compound inhibits the reaction [Arsenic Trioxide results in increased expression of MALAT1] (PMID 40041754)
- the compound affects the reaction [Doxorubicin results in decreased phosphorylation of MAPK1 protein] (PMID 39267350)
- the compound affects the reaction [Doxorubicin results in decreased phosphorylation of MAPK3 protein] (PMID 39267350)
- the compound inhibits the reaction [Particulate Matter results in increased expression of MIR21 protein] (PMID 35304817)
- [Doxorubicin co-treated with the compound] affects the expression of MMP2 protein (PMID 32886829)
- the compound affects the reaction [Doxorubicin results in decreased expression of MMP2 protein] (PMID 39267350)
- WAY-262611 affects the reaction [[Doxorubicin co-treated with the compound] affects the expression of MMP2 protein] (PMID 32886829)
- [Doxorubicin co-treated with the compound] affects the expression of MMP9 protein (PMID 32886829)
- the compound inhibits the reaction [Norepinephrine results in increased expression of MMP9 mRNA] (PMID 24929186)
- WAY-262611 affects the reaction [[Doxorubicin co-treated with the compound] affects the expression of MMP9 protein] (PMID 32886829)
- [Doxorubicin co-treated with the compound] affects the expression of MYC protein (PMID 32886829)
- the compound affects the reaction [Doxorubicin results in decreased expression of MYC protein] (PMID 39267350)
- WAY-262611 affects the reaction [[Doxorubicin co-treated with the compound] affects the expression of MYC protein] (PMID 32886829)
- NFE2L2 protein promotes the reaction [the compound inhibits the reaction [Silicon Dioxide results in decreased expression of SMAD7 protein]] (PMID 32097614)
- NFE2L2 protein promotes the reaction [the compound inhibits the reaction [Silicon Dioxide results in increased expression of TGFB1 protein]] (PMID 32097614)
- NFE2L2 protein promotes the reaction [the compound inhibits the reaction [Silicon Dioxide results in increased expression of VIM protein]] (PMID 32097614)
- NFE2L2 protein promotes the reaction [the compound inhibits the reaction [Silicon Dioxide results in increased phosphorylation of SMAD3 protein]] (PMID 32097614)
- [the compound co-treated with Acetaminophen] results in increased expression of NFE2L2 mRNA (PMID 35243748)
- [the compound co-treated with Acetaminophen] results in increased expression of NFE2L2 protein (PMID 35243748)
- the compound promotes the reaction [Silicon Dioxide results in increased expression of NFE2L2 protein] (PMID 32097614)
- the compound inhibits the reaction [TNF protein results in decreased expression of NFKBIA protein] (PMID 30268796)
- HC-067047 inhibits the reaction [the compound results in increased expression of NOS3 protein] (PMID 39089414)
- the compound promotes the reaction [Silicon Dioxide results in increased expression of NQO1 protein] (PMID 32097614)
- Acetylcysteine inhibits the reaction [[TNFSF10 protein co-treated with the compound] results in increased cleavage of PARP1 protein] (PMID 26203587)
- the compound promotes the reaction [TNFSF10 protein results in increased cleavage of PARP1 protein] (PMID 26203587)
- [TNFSF10 protein co-treated with the compound] results in increased cleavage of PARP1 protein (PMID 26203587)
- TNFSF10 protein promotes the reaction [the compound results in increased cleavage of PARP1 protein] (PMID 26203587)
- the compound inhibits the reaction [2-aminodiphenyl results in increased expression of PTGS2 protein] (PMID 22288910)
- the compound inhibits the reaction [Lipopolysaccharides results in increased expression of PTGS2 protein] (PMID 24967690)
- the compound inhibits the reaction [TNF protein results in increased expression of PTX3 mRNA] (PMID 30268796)
- the compound inhibits the reaction [TNF protein results in increased secretion of PTX3 protein] (PMID 30268796)
- the compound inhibits the reaction [TNF protein results in increased expression of RELA protein] (PMID 30268796)
- the compound inhibits the reaction [Silicon Dioxide results in increased phosphorylation of SMAD3 protein] (PMID 32097614)
- the compound inhibits the reaction [Silicon Dioxide results in decreased expression of SMAD7 protein] (PMID 32097614)
- the compound inhibits the reaction [Particulate Matter results in increased phosphorylation of STAT3 protein] (PMID 35304817)
- the compound inhibits the reaction [Silicon Dioxide results in increased expression of TGFB1 protein] (PMID 32097614)
- the compound analog inhibits the reaction [Lipopolysaccharides results in increased expression of TNF protein] (PMID 29906494)
- pyrazolanthrone inhibits the reaction [the compound results in increased expression of TNFRSF10B protein] (PMID 26203587)
- [TNFSF10 protein co-treated with the compound] results in increased expression of TNFRSF10B protein (PMID 26203587)
- HC-067047 inhibits the reaction [the compound results in increased expression of and results in increased activity of TRPV4 protein] (PMID 39089414)
- the compound inhibits the reaction [Cycloheximide results in increased degradation of TRPV4 protein] (PMID 39089414)
- the compound results in increased expression of and results in increased activity of TRPV4 protein (PMID 39089414)
- the compound inhibits the reaction [Silicon Dioxide results in increased expression of VIM protein] (PMID 32097614)

Effects on cell and tissue processes:
- the compound results in decreased activation of protein kinase B activity, in HeLa Cells (PMID 30506648)
- [Arsenic Trioxide co-treated with the compound] results in increased apoptotic process, in Granulocyte Precursor Cells, Cell Line, Tumor (PMID 19950589)
- the compound inhibits the reaction [TNF protein results in increased cell adhesion molecule production], in Human Umbilical Vein Endothelial Cells (PMID 30268796)
- Acetylcysteine inhibits the reaction [[the compound results in increased susceptibility to TNFSF10 protein] which results in increased cell death], in Ovary, Cell Line, Tumor (PMID 26203587)
- [the compound results in increased susceptibility to TNFSF10 protein] which results in increased cell death, in Ovary, Cell Line, Tumor (PMID 26203587)
- [Arsenic Trioxide co-treated with the compound] results in decreased cell population proliferation, in Granulocyte Precursor Cells, Cell Line, Tumor (PMID 19950589)
- DDIT3 mutant form inhibits the reaction [[the compound results in increased susceptibility to TNFSF10 protein] which results in decreased cell population proliferation], in Ovary, Cell Line, Tumor (PMID 26203587)
- the compound results in decreased cell population proliferation, in Hepatic Stellate Cells, Cell Line (PMID 38936533)
- [the compound results in increased susceptibility to TNFSF10 protein] which results in decreased cell population proliferation, in Ovary, Cell Line, Tumor (PMID 26203587)
- [Doxorubicin co-treated with the compound] results in decreased cellular metabolic process, in MCF-7 Cells (PMID 32886829)
- the compound results in decreased cellular metabolic process, in MCF-7 Cells (PMID 32886829)
- the compound results in decreased cellular metabolic process, in Hepatic Stellate Cells, Cell Line (PMID 38936533)
- WAY-262611 inhibits the reaction [[Doxorubicin co-treated with the compound] results in decreased cellular metabolic process], in MCF-7 Cells (PMID 32886829)
- ELK1 mRNA inhibits the reaction [the compound inhibits the reaction [Cisplatin results in decreased cellular response to cisplatin]], in HeLa Cells (PMID 30506648)
- ELK1 mRNA inhibits the reaction [the compound inhibits the reaction [[Cisplatin results in decreased cellular response to cisplatin] which results in decreased negative regulation of cell population proliferation]], in HeLa Cells (PMID 30506648)
- KRAS mRNA inhibits the reaction [the compound inhibits the reaction [Cisplatin results in decreased cellular response to cisplatin]], in HeLa Cells (PMID 30506648)
- KRAS mRNA inhibits the reaction [the compound inhibits the reaction [[Cisplatin results in decreased cellular response to cisplatin] which results in decreased negative regulation of cell population proliferation]], in HeLa Cells (PMID 30506648)
- the compound inhibits the reaction [Cisplatin results in decreased cellular response to cisplatin], in HeLa Cells (PMID 30506648)
- the compound inhibits the reaction [[Cisplatin results in decreased cellular response to cisplatin] which results in decreased negative regulation of cell population proliferation], in HeLa Cells (PMID 30506648)
- HC-067047 inhibits the reaction [[the compound affects cGMP metabolic process] which results in increased abundance of Cyclic GMP], in Human Umbilical Vein Endothelial Cells (PMID 39089414)
- the compound affects cGMP metabolic process, in Human Umbilical Vein Endothelial Cells (PMID 39089414)
- [the compound affects cGMP metabolic process] which results in increased abundance of Cyclic GMP, in Human Umbilical Vein Endothelial Cells (PMID 39089414)
- the compound inhibits the reaction [TNF protein results in increased endothelial cell activation], in Human Umbilical Vein Endothelial Cells (PMID 30268796)
- the compound inhibits the reaction [TNF protein results in increased heterotypic cell-cell adhesion], in THP-1 Cells (PMID 30268796)
- the compound inhibits the reaction [TNF protein results in increased heterotypic cell-cell adhesion], in Human Umbilical Vein Endothelial Cells (PMID 30268796)
- the compound results in decreased heterotypic cell-cell adhesion, in THP-1 Cells (PMID 30268796)
- the compound promotes the reaction [Doxorubicin results in increased negative regulation of cell migration], in MCF-7 Cells (PMID 39267350)
- the compound promotes the reaction [Doxorubicin results in increased negative regulation of cell migration], in MDA-MB-231 Cells (PMID 39267350)
- ELK1 mRNA inhibits the reaction [the compound results in increased negative regulation of cell population proliferation], in HeLa Cells (PMID 30506648)
- KRAS mRNA inhibits the reaction [the compound results in increased negative regulation of cell population proliferation], in HeLa Cells (PMID 30506648)
- the compound inhibits the reaction [Doxorubicin results in increased negative regulation of cell population proliferation], in Heart Ventricles, Cell Line (PMID 39267350)
- the compound promotes the reaction [Doxorubicin results in increased negative regulation of cell population proliferation], in MCF-7 Cells (PMID 39267350)
- the compound promotes the reaction [Doxorubicin results in increased negative regulation of cell population proliferation], in MDA-MB-231 Cells (PMID 39267350)
- the compound results in increased negative regulation of cell population proliferation, in Cervix Uteri, Cell Line, Tumor (PMID 30506648)
- the compound results in increased negative regulation of cell population proliferation, in A549 Cells (PMID 32097614)
- the compound results in increased negative regulation of cell population proliferation, in Respiratory Mucosa, Cell Line, Transformed (PMID 32097614)
- the compound inhibits the reaction [Acetaminophen results in increased negative regulation of protein localization to nucleus], in Kidney Tubules, Proximal, Epithelial Cells, Cell Line, Transformed (PMID 35243748)
- the compound inhibits the reaction [[Acetaminophen results in increased negative regulation of protein localization to nucleus] which affects the localization of NFE2L2 protein], in Kidney Tubules, Proximal, Epithelial Cells, Cell Line, Transformed (PMID 35243748)
- [HC-067047 co-treated with the compound] affects nitric oxide metabolic process, in Human Umbilical Vein Endothelial Cells (PMID 39089414)
- [[HC-067047 co-treated with the compound] affects nitric oxide metabolic process] which results in decreased abundance of Nitric Oxide, in Human Umbilical Vein Endothelial Cells (PMID 39089414)
- the compound affects nitric oxide metabolic process, in Human Umbilical Vein Endothelial Cells (PMID 39089414)
- [the compound affects nitric oxide metabolic process] which results in increased abundance of Nitric Oxide, in Human Umbilical Vein Endothelial Cells (PMID 39089414)
- the compound inhibits the reaction [Doxorubicin results in increased positive regulation of apoptotic process], in Heart Ventricles, Cell Line (PMID 39267350)
- the compound promotes the reaction [Doxorubicin results in increased positive regulation of apoptotic process], in MCF-7 Cells (PMID 39267350)
- the compound promotes the reaction [Doxorubicin results in increased positive regulation of apoptotic process], in MDA-MB-231 Cells (PMID 39267350)
- the compound inhibits the reaction [Particulate Matter results in increased positive regulation of cell cycle], in Cell Line, Epithelial Cells, Bronchi (PMID 35304817)
- the compound inhibits the reaction [[Oxygen deficiency co-treated with Glucose deficiency] results in decreased positive regulation of cell migration], in Human Umbilical Vein Endothelial Cells (PMID 37643320)
- the compound inhibits the reaction [[Oxygen deficiency co-treated with Glucose deficiency] results in decreased positive regulation of cell population proliferation], in Human Umbilical Vein Endothelial Cells (PMID 37643320)
- the compound inhibits the reaction [Particulate Matter results in increased positive regulation of cell population proliferation], in Cell Line, Epithelial Cells, Bronchi (PMID 35304817)
- the compound inhibits the reaction [[Oxygen deficiency co-treated with Glucose deficiency] results in decreased positive regulation of cell-substrate adhesion], in Human Umbilical Vein Endothelial Cells (PMID 37643320)
- NFE2L2 protein promotes the reaction [the compound inhibits the reaction [Silicon Dioxide results in increased positive regulation of collagen biosynthetic process]], in A549 Cells (PMID 32097614)
- NFE2L2 protein promotes the reaction [the compound inhibits the reaction [Silicon Dioxide results in increased positive regulation of collagen biosynthetic process]], in Respiratory Mucosa, Cell Line, Transformed (PMID 32097614)
- the compound inhibits the reaction [Silicon Dioxide results in increased positive regulation of collagen biosynthetic process], in A549 Cells (PMID 32097614)
- the compound inhibits the reaction [Silicon Dioxide results in increased positive regulation of collagen biosynthetic process], in Respiratory Mucosa, Cell Line, Transformed (PMID 32097614)
- NFE2L2 protein promotes the reaction [the compound inhibits the reaction [Silicon Dioxide results in increased positive regulation of epithelial to mesenchymal transition]], in A549 Cells (PMID 32097614)
- NFE2L2 protein promotes the reaction [the compound inhibits the reaction [Silicon Dioxide results in increased positive regulation of epithelial to mesenchymal transition]], in Respiratory Mucosa, Cell Line, Transformed (PMID 32097614)
- the compound inhibits the reaction [Silicon Dioxide results in increased positive regulation of epithelial to mesenchymal transition], in A549 Cells (PMID 32097614)
- the compound inhibits the reaction [Silicon Dioxide results in increased positive regulation of epithelial to mesenchymal transition], in Respiratory Mucosa, Cell Line, Transformed (PMID 32097614)
- NFE2L2 protein promotes the reaction [the compound inhibits the reaction [Silicon Dioxide results in increased positive regulation of reactive oxygen species biosynthetic process]], in A549 Cells (PMID 32097614)
- NFE2L2 protein promotes the reaction [the compound inhibits the reaction [Silicon Dioxide results in increased positive regulation of reactive oxygen species biosynthetic process]], in Respiratory Mucosa, Cell Line, Transformed (PMID 32097614)
- the compound inhibits the reaction [Silicon Dioxide results in increased positive regulation of reactive oxygen species biosynthetic process], in A549 Cells (PMID 32097614)
- the compound inhibits the reaction [Silicon Dioxide results in increased positive regulation of reactive oxygen species biosynthetic process], in Respiratory Mucosa, Cell Line, Transformed (PMID 32097614)
- the compound results in increased reactive oxygen species biosynthetic process, in Ovary, Cell Line, Tumor (PMID 26203587)
- [Doxorubicin co-treated with the compound] results in decreased wound healing, spreading of cells, in MCF-7 Cells (PMID 32886829)
- the compound results in decreased wound healing, spreading of cells, in Hepatic Stellate Cells, Cell Line (PMID 38936533)
- WAY-262611 inhibits the reaction [[Doxorubicin co-treated with the compound] results in decreased wound healing, spreading of cells], in MCF-7 Cells (PMID 32886829)

Compound: tanshinone (MeSH C021751)
